Caption: Schematic illustration of the intermittent high-glucose-dependent induction of H3K4me3 promoting Notch signaling-dependent acquisition of mesenchymal character of endothelial cells. In normal endothelial cells, H3K4me3 levels remain to be minimal and the expression of Notch-associated ligands Jagged1 and Jagged2, including the activation of Notch pathway is very limited, thereby maintaining endothelial phenotype. Upon intermittent high-glucose challenge, endothelial cells exhibit a heightened level of H3K4me3 contributed by an increase in SET1/COMPASS proteins MLL2 and WDR82. Elevated H3K4me3 consequently enriches on the promoter region of Notch ligands Jagged1 and Jagged2, thereby causing their expression, which in turn causes Notch activation. Such hyperactivation of Notch signaling supports the acquisition of mesenchymal character in endothelial cells. Interplaying with MLL through small molecule inhibitors or by siRNA-dependent knockdown caused reversal of intermittent high-glucose dependent Notch activation and concurrent inhibition of acquiring mesenchymal character by endothelial cells.
Paper: Elevated H3K4me3 Through MLL2-WDR82 upon Hyperglycemia Causes Jagged Ligand Dependent Notch Activation to Interplay with Differentiation State of Endothelial Cells. Niyati Pandya Thakkar, et al. Front Cell Dev Biol. 2022;10:839109. PMC8982561, F7
Pathway figure: Elevated H3K4me3 Through MLL2-WDR82 upon Hyperglycemia Causes Jagged Ligand Dependent Notch Activation to Interplay with Differentiation State of Endothelial Cells
